Curated chemical-gene interactions, Comparative Toxicogenomics Database
Organism: Carassius auratus

The compound results in increased expression of mRNA:
- DIO1, DIO2, THRA (PMID 26950620)
- IFNG, IL1B, TNFB (PMID 24284786)

The compound results in increased activity of protein:
- CASP3 (PMID 24394944)

The compound results in increased expression of:
- TSHB (PMID 26950620)

Effects on cell and tissue processes:
- the compound results in increased activation of innate immune response, in Kidney (PMID 24284786)
- the compound results in increased activation of innate immune response, in Spleen (PMID 24284786)
- the compound results in increased lipid oxidation, in Liver (PMID 24394944)
- the compound results in increased positive regulation of apoptotic process, in Liver (PMID 24394944)
- the compound results in decreased positive regulation of glutathione peroxidase activity, in Liver (PMID 24394944)
- the compound results in increased positive regulation of JNK cascade, in Liver (PMID 24394944)
- the compound results in decreased positive regulation of superoxide dismutase activity, in Liver (PMID 24394944)
- the compound results in increased regulation of cytokine production involved in inflammatory response, in Kidney (PMID 24284786)

Compound: Water Pollutants, Chemical (MeSH D014874)
